Pathway figure: In vitro evaluation of fenfluramine and norfenfluramine as victims of drug interactions
Paper: In vitro evaluation of fenfluramine and norfenfluramine as victims of drug interactions. Parthena Martin, et al. Pharmacol Res Perspect. 2022 Jun;10(3):e00958. PMC9124820, F8

Caption: Metabolic pathway of fenfluramine. Adapted from Brownsill 1991
